# ethylene oxide hydrolase
KEGG reaction R05842

[Equation]
Ethylene oxide + H2O <=> Ethylene glycol

[Compounds]
H2O (C00001, H2O)
Ethylene glycol (C01380, C2H6O2)
Ethylene oxide (C06548, C2H4O)

[Substrate-product pairs]
Ethylene glycol / Ethylene oxide (RC01477)

[Pathways]
Chloroalkane and chloroalkene degradation (map00625)
Metabolic pathways (map01100)
Microbial metabolism in diverse environments (map01120)

[Enzymes]
4.2.1.65 3-cyanoalanine hydratase (EC 3.3.2.10)

[Orthologs]
soluble epoxide hydrolase / lipid-phosphate phosphatase (EPHX2, K08726): human EPHX2
